Automatic matches of the figure's words to Homo sapiens gene names (unchecked): PRKAR2A, PRKAR1A, PRKAR2B, PRKACB, PRKACG, FBN1, PRKAR1B, PRKACA, GPHA2

Caption: Diagram of information flow in glucose signal of transcription as deduced from global analysis of expression of genes in the strains used in this study. The number of genes regulated by each branch of the pathway, the nature of the regulation (red, induction; green, repression), and some of the functional categories of genes enriched in each branch are indicated.
Paper: Ras and Gpa2 Mediate One Branch of a Redundant Glucose Signaling Pathway in Yeast. Ying Wang, et al. PLoS Biol. 2004 May;2(5):e128. PMC406390, Figure 6
Pathway figure: Ras and Gpa2 Mediate One Branch of a Redundant Glucose Signaling Pathway in Yeast
